Pathway: tetrahydrofolate interconversion
Organism: Chlorobium chlorochromatii (strain CaD3)

Class: One-carbon metabolism

Member: Bifunctional protein FolD, gene folD (Cag_0779), UniProt Q3ASI0, EC 1.5.1.5, 3.5.4.9
  (6R)-5,10-methylene-5,6,7,8-tetrahydrofolate + NADP(+) = (6R)-5,10-methenyltetrahydrofolate + NADPH [RHEA:22812]
  (6R)-5,10-methenyltetrahydrofolate + H2O = (6R)-10-formyltetrahydrofolate + H(+) [RHEA:23700]
  Evidence for the pathway: by sequence model
Member: Serine hydroxymethyltransferase, gene glyA (Cag_1789), UniProt Q3APN5, EC 2.1.2.1
  (6R)-5,10-methylene-5,6,7,8-tetrahydrofolate + glycine + H2O = (6S)-5,6,7,8-tetrahydrofolate + L-serine [RHEA:15481]
  Cofactors: pyridoxal 5'-phosphate
  Location: Cytoplasm
  Function: Catalyzes the reversible interconversion of serine and glycine with tetrahydrofolate (THF) serving as the one-carbon carrier. This reaction serves as the major source of one-carbon groups required for the biosynthesis of purines, thymidylate, methionine, and other important biomolecules. Also exhibits THF-independent aldolase activity toward beta-hydroxyamino acids, producing glycine and aldehydes, via a retro-aldol mechanism.
  Evidence for the pathway: by sequence model
